A drug

[Properties]
Formula: C16H19N3O5S
Exact mass: 365.1045
Mol weight: 365.41

[Efficacy]
Antibacterial, Cell wall biosynthesis inhibitor

[Targets]
penicillin binding protein

[Pathways of the targets]
Peptidoglycan biosynthesis (ko00550)

[Class]
Antibacterial
DG01710  beta-Lactam antibiotic
DG01713  Penicillin skeleton group
DG01480  Penicillin
DG01780  Extended spectrum penicillin

The drug described above: Amoxicillin (INN)
KEGG drug D07452
Also called: AMPC

[Classification]
Anatomical Therapeutic Chemical (ATC) classification > J ANTIINFECTIVES FOR SYSTEMIC USE > J01 ANTIBACTERIALS FOR SYSTEMIC USE > J01C BETA-LACTAM ANTIBACTERIALS, PENICILLINS > J01CA Penicillins with extended spectrum > J01CA04 Amoxicillin
Drug groups > Antibacterial > DG01710  beta-Lactam antibiotic > DG01713  Penicillin skeleton group > DG01480  Penicillin > DG00520  Amoxicillin
Drug groups > Antibacterial > DG01780  Extended spectrum penicillin > DG00520  Amoxicillin
Antimicrobials > Antibacterials > Cell wall biosynthesis inhibitor, beta-lactam > Extended spectrum penicillin
Prodrugs [br08324.html]

[Comment]
Same as: C06827
ATC code: J01CA04
Chemical structure group: DG00520
Product (DG00520): D00229<JP/US>
Product (mixture): D10519<JP> D10520<JP> D10774<JP> D10775<JP> D11858<US>

[Cross-references]
CAS: 26787-78-0
PubChem: 51091783
LigandBox: D07452
NIKKAJI: J3.165H
